Reaction: 3-oxo-(5Z,8Z,11Z)-tetradecatrienoyl-CoA (MNXM1091911) + CoA (MNXM727276) = (3Z,6Z,9Z)-dodecatrienoyl-CoA (MNXM1092814) + acetyl-CoA (MNXM1104266)
Not balanced or not checked.
Compounds:
- 3-oxo-(5Z,8Z,11Z)-tetradecatrienoyl-CoA (MNXM1091911; biggM:3otd5811coa)
- CoA (MNXM727276; chebi:57287), C21H32N7O16P3S, charge -4, SMILES CC(C)(COP(=O)([O-])OP(=O)([O-])OC[C@H]1O[C@@H](N2C=NC3=C2N=CN=C3N)[C@H](O)[C@@H]1OP(=O)([O-])[O-])[C@@H](O)C(=O)NCCC(=O)NCCS
- (3Z,6Z,9Z)-dodecatrienoyl-CoA (MNXM1092814; biggM:dd369coa)
- acetyl-CoA (MNXM1104266; chebi:57288), C23H34N7O17P3S, charge -4, SMILES CC(=O)SCCNC(=O)CCNC(=O)[C@H](O)C(C)(C)COP(=O)([O-])OP(=O)([O-])OC[C@H]1O[C@@H](N2C=NC3=C2N=CN=C3N)[C@H](O)[C@@H]1OP(=O)([O-])[O-]

The same reaction in each source database:
- BiGG: Acetyl-CoA + (3Z,6Z,9Z)-dodecatrienoyl-CoA = Coenzyme A + 3-oxo-(5Z,8Z,11Z)-tetradecatrienoyl-CoA

Names: Beta-ketoacyl CoA thiolase (14:3 3-oxo-(5Z,8Z,11Z))

Source identifiers: BiGG KAT143_3OXO5Z8Z11Z_m, BiGG KAT143_3OXO5Z8Z11Z_x
MetaNetX MNXR159036
